PRKRIP1: pathway-derived functional interactions
Reactome functional interaction network. Organism: Homo sapiens.

PRKRIP1 acts on [catalysis, same complex, shared input] C9ORF78, LENG1, NKAP.
PRKRIP1 acts on [catalysis, shared input] CWF19L2, GCFC2, TFIP11.
PRKRIP1 acts on and is acted on by [catalysis, same complex, shared input] DHX15.
PRKRIP1 is acted on by [catalysis, same complex, shared input] ACIN1, ALYREF, AQR, BCAS2, BUD31, CASC3, CCDC12, CDC40, CDC5L, CHERP, CRNKL1, CTNNBL1, CWC15, CWC22, DDX39B, DDX46, DDX5, EFTUD2, EIF4A3, FUS, GTF2F1, GTF2F2, HNRNPA1, HNRNPA2B1, HNRNPA3, HNRNPC, HNRNPD, HNRNPF, HNRNPH1, HNRNPH2, HNRNPK, HNRNPL, HNRNPM, HNRNPR, HNRNPU, HSPA8, ISY1, MAGOH, MAGOHB, MTREX, NCBP1, NCBP2, PCBP1, PCBP2, PHF5A, PLRG1, PNN, POLR2A, POLR2B, POLR2C, POLR2D, POLR2E, POLR2F, POLR2G, POLR2H, POLR2I, POLR2J, POLR2K, POLR2L, PPIE, PPIG, PPIL1, PPIL2, PPIL3, PPIL4, PPWD1, PQBP1, PRCC, PRPF19, PRPF8, PTBP1, PUF60, RBM10, RBM17, RBM22, RBM8A, RBMX, RNPS1, SAP18, SMNDC1, SNRNP200, SNRNP40, SNRPA1, SNRPB, SNRPB2, SNRPD1, SNRPD2, SNRPD3, SNRPE, SNRPF, SNRPG, SNRPN, SNW1, SRRM1, SRRM2, SRRT, SRSF1, SRSF10, SRSF11, SRSF12, SRSF2, SRSF3, SRSF4, SRSF5, SRSF6, SRSF7, SRSF8, SRSF9, SYF2, TRA2B, U2SURP, UPF3B, WBP11, XAB2, YBX1, ZNF830.
PRKRIP1 is acted on by [catalysis, shared input] CWC25, DHX35, DHX38, GPATCH1, NSRP1, WDR70, YJU2.
PRKRIP1 is functionally linked, without direction, to [same complex, shared input] CACTIN, DDX41, DHX8, FAM32A, FAM50A, PRPF18, SDE2, SLU7, STEEP1.